Text mining of the figure suggests these Homo sapiens genes: PARP12, PARP15, TNFSF10, PARP2, TNKS, PARP11, PARP1, PARP10, TNFRSF10B, PARP6, PARP8, TNKS2, PARP9, PARP3, PARP16, PARP14, PARP4, TIPARP

Caption: . A schematic representation of the signaling pathway affected by combination of Tanshinone I and TRAIL in prostate cancer cells.
Paper: Upregulation of microRNA135a-3p and death receptor 5 plays a critical role in Tanshinone I sensitized prostate cancer cells to TRAIL induced apoptosis. Eun Ah Shin, et al. Oncotarget. 2014 Jul;5(14):5624-5636. PMC4170628, Fig 7
Pathway figure: Upregulation of microRNA135a-3p and death receptor 5 plays a critical role in Tanshinone I sensitized prostate cancer cells to TRAIL induced apoptosis
